EC 2.7.11.18: myosin-light-chain kinase (BRENDA) (part 3 of 12)

Natural substrates and products (continued):
- ATP + myosin light chain -> ADP + myosin light chain phosphate; further papers [Kigoshi 1990, Higashihara 1989, Nakanishi 1989, Jinsart 1991b, Nakamura 2008, Chilcoat 2008, Zhu 2008, Feighery 2008, Han 2008]
- ATP + myosin light chain -> ADP + myosin light chain phosphate (MLCK plays a critically important role in regulation of contraction in both smooth muscle and non-muscle cells, MLCK is both necessary and sufficient to initiate smooth muscle contraction); Ovis aries [Injeti 2008]
- ATP + myosin light chain -> ADP + myosin light chain phosphate (MLCK plays a crucial role in the cell migration and tumor metastasis); Homo sapiens [Zhou 2008]
- ATP + myosin light chain -> ADP + myosin light chain phosphate (activated MLCK then phosphorylates the regulatory myosin light chains, triggering cross-bridge cycling and contraction, myosin light chain phosphorylation is increased under these conditions, suggesting that contraction would be potentiated by ablation of AMPK); Gallus gallus, Rattus norvegicus [Horman 2008]
- ATP + myosin light chain -> ADP + myosin light chain phosphate (event in initiation of smooth-muscle contraction); Gallus gallus, Bos taurus, Oryctolagus cuniculus [Gallagher 1991a]
- ATP + myosin light chain -> ADP + myosin light chain phosphate (in airway smooth muscles, kinase/phosphatase-dependent phosphorylation and dephosphorylation of the myosin light chain is an important step in calcium signalling pathway from the variation of Ca2+ concentration in cytosol to the force development); Rattus norvegicus [Fajmut 2008]
- ATP + myosin light chain -> ADP + myosin light chain phosphate (inhibition of actin-myosin ineraction); Gallus gallus [Okagaki 1999a, Okagaki 1999b]
- ATP + myosin light chain -> ADP + myosin light chain phosphate (involved in muscle contractility and motility of non-muscle cells); Gallus gallus, Meleagris gallopavo, Cavia porcellus, Homo sapiens, Rattus norvegicus, Bos taurus, Canis lupus familiaris [Stull 1986]
- ATP + myosin light chain -> ADP + myosin light chain phosphate (involved in myosin phosphorylation and enzyme secretion); Rattus norvegicus [Bissonnette 1989]
- ATP + myosin light chain -> ADP + myosin light chain phosphate (involved in regulation of actin-myosin contractile activity in adrenal medulla); Bos taurus [Serventi 1986]
- ATP + myosin light chain -> ADP + myosin light chain phosphate (obligatory step in development of active tension in smooth muscle); Bos taurus [Rogers 1989]
- ATP + myosin light chain -> ADP + myosin light chain phosphate (the MLCK family plays an essential role in regulation of actin/myosin organization, sarcomere assembly and cytoskeletal dynamics); Mus musculus, Homo sapiens, Rattus norvegicus [Borisov 2008]
- ATP + myosin light chain -> ADP + phosphorylated myosin light chain; Mammalia, eukaryota, Oryctolagus cuniculus, Gallus gallus, Rattus norvegicus, Dictyostelium discoideum, Homo sapiens, Bos taurus [Kemp 1994, Kemp 1991, Herring 1990, Takio 1985, Takio 1986, Collinge 1992, Guerriero 1986, Olson 1990, Shoemaker 1990, Watterson 1995, Yoshikai 1992, Roush 1988, Tan 1991, Gallagher 1991a, Lazar 1999, Potier 1995, Watterson 1999, Kobayashi 1992]
- ATP + myosin light chain -> ADP + phosphorylated myosin light chain (activated MLCK then phosphorylates the regulatory myosin light chains, triggering cross-bridge cycling and contraction, in aortic rings from mice in which alpha1, the major catalytic subunit isoform in arterial smooth muscle, is deleted, KCl- or phenylephrine-induced contraction is increased, overview); Mus musculus [Horman 2008]
- ATP + myosin light chain -> ADP + phosphorylated myosin light chain (phosphorylation of myosin light chains by myosin light chain kinase is a key event in agonist-mediated endothelial cell gap formation and vascular permeability); Homo sapiens [Garcia 1997]
- ATP + myosin light chain -> ADP + phosphorylated myosin light chain (the enzyme phosphorylates the 18000 Da Dictyostelium myosin regulatory light chain); Dictyostelium discoideum, Dictyostelium discoideum Ax-3 [Tan 1990]
- ATP + myosin light chain 2 -> ADP + myosin light chain 2 phosphate (MLCK is involved in sarcomere organization, cardiac MLCK promotes sarcomere organization and increases cardiomyocyte contractility, overview); Mus musculus [Chan 2008]
- ATP + myosin regulatory light chain -> ADP + phosphorylated myosin regulatory light chain; Mus musculus [Mizuno 2008]
- ATP + obscurin -> ADP + obscurin phosphate; Mus musculus, Homo sapiens, Rattus norvegicus [Borisov 2008]

Substrates and products:
- MLCK and truncated 1-75 MLCK interaction analysis with actin, overview; Homo sapiens [Hong 2015]
- MLCK has a 2fold higher kcat for both smooth muscle myosin II substrates compared with non-muscle myosin IIB substrates, whereas Km values are very similar. Myosin light chain kinase has a 1.6fold and 1.5fold higher specificity (kcat/Km) for smooth versus non-muscle-free regulatory light chain and heavy meromyosin, respectively, suggesting that differences in specificity are dictated by regulatory light chain sequences. Three residues, Glu70, Gly71, and Ser74, are found to be surface exposed in the N-terminal half of the regulatory light chain, consistent with their importance in substrate recognition. Substrate recognition and specificity, overview; Gallus gallus [Alcala 2016]
- MLCK in the plasma membrane distribution of TRPC5 channels, overview; Homo sapiens [Shimizu 2006]
- no intramolecular autophosphorylation in the absence of acceptor substrate; Sus scrofa, Limulus sp. [Higashi 1983, Sellers 1984]
- skeletal, gizzard smooth and cardiac enzymes perform intramolecular autophosphorylation in the absence of acceptor substrate; Dictyostelium discoideum, Dictyostelium discoideum Ax-3, Gallus gallus, Cavia porcellus, Homo sapiens, Rattus norvegicus, Bos taurus, Canis lupus familiaris [Tan 1990, Stull 1986]
- static substrate binding structure of streptavidin-tagged enzyme, overview; Gallus gallus [Hong 2013]
- substrate specificity; eukaryota [Kemp 1991]
- substrate specificity and binding structure, the enzyme depends on basic residues for substrate recognition, autoregulation by a pseudosubstrate mechanism, overview; Mammalia [Kemp 1994]
- the cardiac-specific isozyme probably performs also autophosphorylation; Mus musculus [Chan 2008]
- the enzyme also exerts non-kinase activity on myosin motor and myosin ATPase activities; Gallus gallus, Bos taurus [Xie 2009]
- the enzyme possesses ATPase activity; Bos taurus [Walsh 1979]
- ATP + 20kDa myosin light chain -> ADP + 20kDa myosin light chain phosphate (phosphorylation occurs at Ser-19 and Thr-18); Canis lupus familiaris [Obara 2010]
- ATP + [myosin II light chain] -> ADP + [myosin II lihght chain] phosphate (from Dictyostelium discoideum, activated enzyme); Dictyostelium discoideum [Tokumitsu 2004]
- ATP + [myosin II regulatory light chain] -> ADP + [myosin II regulatory light chain] phosphate; Homo sapiens [Geguchadze 2004]
- ATP + [myosin light chain 2a] -> ADP + [myosin light chain 2a] phosphate; Homo sapiens [Grimm 2005]
- ATP + [myosin light chain] -> ADP + [myosin light chain] phosphate; Bos taurus, Homo sapiens, Oryctolagus cuniculus [Gao 2003, Tinsley 2004, Zhu 2003, Watari 2017]
- ATP + [myosin light chain] -> ADP + [myosin light chain] phosphate (MLC2); Mus musculus, Mus musculus C57BL/6N/C57BL/6J [Taniguchi 2015]
- ATP + [myosin light chain] -> ADP + [myosin light chain] phosphate (activated phosphorylated enzyme); Homo sapiens [Adachi 2003, Wadgaonkar 2003, Wadgaonkar 2005a, Wadgaonkar 2005b]
- ATP + [myosin light chain] -> ADP + [myosin light chain] phosphate (myosin II); Rattus norvegicus [Li 2016]
- ATP + [myosin light chain] -> ADP + [myosin light chain] phosphate (phosphorylation of Thr-18/Ser-19 on the regulatory light chain of myosin II); Mus musculus [Chen 2014]
- ATP + [myosin light chain] -> ADP + [myosin light chain] phosphate (phosphorylation of myosin on Ser19 of the regulatory light chain. Non-muscle myosin II regulatory light chain and preferred substrate smooth muscle myosin II regulatory light chain); Gallus gallus [Alcala 2016]
- ATP + [myosin light chain] -> ADP + [myosin light chain] phosphate (smooth muscle myosin regulatory light chain phosphorylation at Ser19); Gallus gallus [Hong 2013]
- ATP + [non-muscle heavy meromyosin IIB] -> ADP + [non-muscle heavy meromyosin IIB] phosphate; Gallus gallus [Alcala 2016]
- ATP + [non-muscle regulatory light chain] -> ADP + [non-muscle regulatory light chain] phosphate; Gallus gallus [Alcala 2016]
- ATP + [rabbit white skeletal muscle myosin P-light chain] -> ADP + [rabbit white skeletal muscle myosin P-light chain] phosphate; Oryctolagus cuniculus [Pires 1977]
- ATP + [smooth muscle heavy meromyosin] -> ADP + [smooth muscle heavy meromyosin] phosphate; Gallus gallus [Alcala 2016]
- ATP + [smooth muscle regulatory light chain] -> ADP + [smooth muscle regulatory light chain] phosphate; Gallus gallus [Alcala 2016]
- ATP + BpaKKRAARATSNVFA -> ADP + ? (Bpa is the photoreactive amino acid p-benzoylphenylalanine); Oryctolagus cuniculus [Gao 1995]
- ATP + Dictyostelium myosin -> ADP + Dictyostelium myosin phosphate; Dictyostelium discoideum [Tan 1990]
- ATP + H-KKRAARATSNVFA-NH2 -> ADP + ? (peptide substrate); Homo sapiens [Adachi 2003]
- ATP + kemptamide -> ADP + ?; Bos taurus [Bartelt 1987]
- ATP + kemptamide -> ADP + kemptamide phosphate (i.e. peptide KKRPQRATSNVFS-NH2, activated enzyme); Dictyostelium discoideum [Tokumitsu 2004]
- ATP + KKRAARATSNVFA -> ADP + ?; Oryctolagus cuniculus [Gao 1995]
- ATP + light chain myosin II -> ADP + phosphorylated light chain myosin II; Bos taurus, Mus musculus [Behling-Kelly 2007, Connell 2006, Reynoso 2007]
- ATP + light chain myosin II -> ADP + phosphorylated light chain myosin II (phosphorylation at Ser19); Lytechinus pictus [Lucero 2006]
- ATP + light chain myosin II -> ADP + phosphorylated light chain myosin II (regulatory myosin chain); Oryctolagus cuniculus [Ryder 2007]
- ATP + light chain myosin II -> ADP + phosphorylated light chain myosin II (regulatory myosin chain, phosphorylation at Ser18 and Thr19 on the N-terminus); Homo sapiens, Oryctolagus cuniculus [Niggli 2006, Yang 2006]
- ATP + light chain myosin II -> ADP + phosphorylated light chain myosin II (regulatory myosin light chain); Homo sapiens [Blair 2006]
- ATP + light chain myosin II -> ADP + phosphorylated light chain myosin II (the cardiac-specific substrate MLC2v is phosphorylated by the cardiac-specific isozyme cardiac-MLCK); Homo sapiens [Seguchi 2007]
- ATP + light chain myosin II -> ADP + phosphorylated light chain myosin II (the cardiac-specific substrate cardiac-MLCKis phosphorylated by the cardiac-specific isozyme MLC2v); Danio rerio [Seguchi 2007]
- ATP + Lys-Lys-Arg-Ala-Ala-Arg-Ala-Thr-Ser-Asn-Val-Phe-Ala -> ADP + ?; Gallus gallus [Jinsart 1992]
- ATP + Lys-Lys-Arg-Pro-Gln-Arg-Ala-Thr-Ser-Asn-Val-Phe-Ser -> ADP + ?; Gallus gallus [Nakanishi 1992]
- ATP + myosin -> ADP + myosin phosphate; Dictyostelium discoideum [Tan 1990]
- ATP + myosin II -> ADP + myosin II phosphate (from Dictyostelium discoideum, activated enzyme); Dictyostelium discoideum [Tokumitsu 2004]
- ATP + myosin light chain -> ADP + myosin light chain phosphate; Bos taurus, Ovis aries, Homo sapiens, Gallus gallus, Rattus norvegicus, Mus musculus [Rogers 1989, Injeti 2008, Zhou 2008, Horman 2008, Borisov 2008, Fajmut 2008, Leguillette 2009, Takashima 2009, Ye 2008, Miyauchi 2009, Luh 2009, Raina 2009, Leveille 2009, Costantini 2009, Brown 2010, Shin 2009]
- ATP + myosin light chain -> ADP + myosin light chain phosphate (1 mol phosphate per mol light chain in skeletal muscle); Bos taurus, Gallus gallus, Oryctolagus cuniculus, Limulus sp. [Serventi 1986, Nunnally 1985, Sellers 1984]
- ATP + myosin light chain -> ADP + myosin light chain phosphate (20 kDa regulatory light chain of smooth muscle); Gallus gallus, Bos taurus [Xie 2009]
- ATP + myosin light chain -> ADP + myosin light chain phosphate (ITP, GTP, CTP or UTP cannot replace ATP); Oryctolagus cuniculus [Pires 1977]
- ATP + myosin light chain -> ADP + myosin light chain phosphate (acceptor substrates are myosin light chains of Ml3-myosin rabbit muscle); Oryctolagus cuniculus [Pires 1974]
- ATP + myosin light chain -> ADP + myosin light chain phosphate (acceptor substrates are myosin light chains of adrenal medullary myosin); Bos taurus [Serventi 1986]
- ATP + myosin light chain -> ADP + myosin light chain phosphate (acceptor substrates are myosin light chains of cardiac muscle); Oryctolagus cuniculus, Bos taurus, Meleagris gallopavo, Homo sapiens, Rattus norvegicus, Sus scrofa, Gallus gallus [Pires 1977, Walsh 1979, Wolf 1980, Adelstein 1981, Adelstein 1982, Conti 1991, Nunnally 1985]
- ATP + myosin light chain -> ADP + myosin light chain phosphate (acceptor substrates are myosin light chains of non-muscle myosin); Gallus gallus, Meleagris gallopavo, Cavia porcellus, Homo sapiens, Rattus norvegicus, Bos taurus, Canis lupus familiaris [Stull 1986]
- ATP + myosin light chain -> ADP + myosin light chain phosphate (acceptor substrates are myosin light chains of skeletal muscle); Oryctolagus cuniculus, Bos taurus, Meleagris gallopavo, Homo sapiens, Rattus norvegicus, Sus scrofa, Gallus gallus, Cavia porcellus, Canis lupus familiaris [Pires 1974, Pires 1977, Nagamoto 1984, Serventi 1986, Walsh 1979, Bartelt 1987, Adelstein 1981, Adelstein 1982, Conti 1991, Nunnally 1985, Stull 1986]
- ATP + myosin light chain -> ADP + myosin light chain phosphate (acceptor substrates are myosin light chains of smooth muscle); Gallus gallus, Rattus norvegicus, Bos taurus, Oryctolagus cuniculus, Homo sapiens, Meleagris gallopavo, Cavia porcellus, Canis lupus familiaris [Gallagher 1991a, Pires 1977, Hathaway 1979, Walsh 1979, Bartelt 1987, Yamazaki 1987, Nunnally 1985, Bailin 1984, Nakanishi 1992, Higashihara 1989, Stull 1986]
- ATP + myosin light chain -> ADP + myosin light chain phosphate (acceptor substrates are myosin light chains of smooth muscle myosin); Meleagris gallopavo, Homo sapiens, Gallus gallus, Bos taurus, Oryctolagus cuniculus [Adelstein 1981, Adelstein 1982, Bailin 1984, Nakanishi 1992, Kigoshi 1990, Higashihara 1989]
- ATP + myosin light chain -> ADP + myosin light chain phosphate (highly specific for 18 kDa light chain); Oryctolagus cuniculus, Bos taurus, Sus scrofa, Rattus norvegicus [Pires 1974, Pires 1977, Walsh 1979, Bartelt 1987, Higashi 1983, Bissonnette 1989]

References:
[Kemp 1994] Kemp, B.E.; Parker, M.W.; Hu, S.; Tiganis, T.; House, C. Substrate and pseudosubstrate interactions with protein kinases: determinants of specificity (1994), Trends Biochem. Sci., 19, 440-444.
[Kemp 1991] Kemp, B.E.; Pearson, R.B.; House, M. Pseudosubstrate-based peptide inhibitors (1991), Methods Enzymol., 201, 287-304.
[Herring 1990] Herring, B.P.; Stull, J.T.; Gallagher, P.J. Domain characterization of rabbit skeletal muscle myosin light chain kinase (1990), J. Biol. Chem., 265, 1724-1730.
[Takio 1985] Takio, K.; Blumenthal, D.K.; Edelman, A.M.; Walsh, K.A.; Krebs, E.G.; Titani, K. Amino acid sequence of an active fragment of rabbit skeletal muscle myosin light chain kinase (1985), Biochemistry, 24, 6028-6037.
[Takio 1986] Takio, K.; Blumenthal, D.K.; Walsh, K.A.; Titani, K.; Krebs, E.G. Amino acid sequence of rabbit skeletal muscle myosin light chain kinase (1986), Biochemistry, 25, 8049-8057.
[Collinge 1992] Collinge, M.; Matrisian, P.E.; Zimmer, W.E.; Shattuck, R.L.; Lukas, T.J.; Van Eldik, L.J.; Watterson, D.M. Structure and expression of a calcium-binding protein gene contained within a calmodulin-regulated protein kinase gene (1992), Mol. Cell. Biol., 12, 2359-2371.
[Guerriero 1986] Guerriero, V.Jr.; Russo, M.A.; Olson, N.J.; Putkey, J.A.; Means, A.R. Domain organization of chicken gizzard myosin light chain kinase deduced from a cloned cDNA (1986), Biochemistry, 25, 8372-8381.
[Olson 1990] Olson, N.J.; Pearson, R.B.; Needleman, D.S.; Hurwitz, M.Y.; Kemp, B.E.; Means, A.R. Regulatory and structural motifs of chicken gizzard myosin light chain kinase (1990), Proc. Natl. Acad. Sci. USA, 87, 2284-2288.
[Shoemaker 1990] Shoemaker, M.O.; Lau, W.; Shattuck, R.L.; Kwiatkowski, A.P.; Matrisian, P.E.; Guerra-Santos, L.; Wilson, E.; Lukas, T.J.; Van Eldik, L.J.; Watterson, D.M. Use of DNA sequence and mutant analyses and antisense oligodeoxynucleotides to examine the molecular basis of nonmuscle myosin light chain kinase autoinhibition, calmodulin recognition, and activity (1990), J. Cell Biol., 111, 1107-1125.
[Watterson 1995] Watterson, D.M.; Collinge, M.; Lukas, T.J.; Van Eldik, L.J.; Birukov, K.G.; Stepanova, O.V.; Shirinsky, V.P. Multiple gene products are produced from a novel protein kinase transcription region (1995), FEBS Lett., 373, 217-220.
[Yoshikai 1992] Yoshikai, S.; Ikebe, M. Molecular cloning of the chicken gizzard telokin gene and cDNA (1992), Arch. Biochem. Biophys., 299, 242-247.
[Roush 1988] Roush, C.L.; Kennelly, P.J.; Glaccum, M.B.; Helfman, D.M.; Scott, J.D.; Krebs, E.G. Isolation of the cDNA encoding rat skeletal muscle myosin light chain kinase. Sequence and tissue distribution (1988), J. Biol. Chem., 263, 10510-10516.
[Tan 1991] Tan, J.L.; Spudich, J.A. Characterization and bacterial expression of the Dictyostelium myosin light chain kinase cDNA. Identification of an autoinhibitory domain (1991), J. Biol. Chem., 266, 16044-16049.
[Tan 1990] Tan, J.L.; Spudich, J.A. Dictyostelium myosin light chain kinase. Purification and characterization (1990), J. Biol. Chem., 265, 13818-13824.
[Gallagher 1991a] Gallagher, P.J.; Herring, B.P.; Griffin, S.A.; Stull, J.T. Molecular characterization of a mammalian smooth muscle myosin light chain kinase [published erratum appears in J Biol Chem 1992 May 5;267(13):9450] (1991), J. Biol. Chem., 266, 23936-23944.
[Garcia 1997] Garcia, J.G.N.; Lazar, V.; Gilbert-McClain, L.I.; Gallagher, P.J.; Verin, A.D. Myosin light chain kinase in endothelium: molecular cloning and regulation (1997), Am. J. Respir. Cell Mol. Biol., 16, 489-494.
[Lazar 1999] Lazar, V.; Garcia, J.G. A single human myosin light chain kinase gene (MLCK; MYLK) (1999), Genomics, 57, 256-267.
[Potier 1995] Potier, M.C.; Chelot, E.; Pekarsky, Y.; Gardiner, K.; Rossier, J.; Turnell, W.G. The human myosin light chain kinase (MLCK) from hippocampus: cloning, sequencing, expression, and localization to 3qcen-q21 (1995), Genomics, 29, 562-570.
[Watterson 1999] Watterson, D.M.; Schavocky, J.P.; Guo, L.; Weiss, C.; Chlenski, A.; Shirinsky, V.P.; Van Eldik, L.J.; Haiech, J. Analysis of the kinase-related protein gene found at human chromosome 3q21 in a multi-gene cluster: organization, expression, alternative splicing, and polymorphic marker (1999), J. Cell. Biochem., 75, 481-491.
[Kobayashi 1992] Kobayashi, H.; Inoue, A.; Mikawa, T.; Kuwayama, H.; Hotta, Y.; Masaki, T.; Ebashi, S. Isolation of cDNA for bovine stomach 155 kDa protein exhibiting myosin light chain kinase activity (1992), J. Biochem., 112, 786-791.
[Pires 1974] Pires, E.; Perry, S.V.; Thomas, M.A.W. Myosin light-chain kinase, a new enzyme from striated muscle (1974), FEBS Lett., 41, 292-296.
[Pires 1977] Pires, E.M.V.; Perry, S.V. Purification and properties of myosin light-chain kinase from fast skeletal muscle (1977), Biochem. J., 167, 137-146.
[Nagamoto 1984] Nagamoto, H.; Yagi, K. Properties of myosin light chain kinase prepared from rabbit skeletal muscle by an improved method (1984), J. Biochem., 95, 1119-1130.
[Hathaway 1979] Hathaway, D.R.; Adelstein, R.S. Human platelet myosin light chain kinase requires the calcium-binding protein calmodulin for activity (1979), Proc. Natl. Acad. Sci. USA, 76, 1653-1657.
[Serventi 1986] Serventi, I.M.; Coffee, C.J. Characterization of myosin light-chain kinase from bovine adrenal medulla (1986), Arch. Biochem. Biophys., 245, 379-388.
[Walsh 1979] Walsh, M.P.; Vallet, B.; Autric, F.; Demaille, J.G. Purification and characterization of bovine cardiac calmodulin-dependent myosin light chain kinase (1979), J. Biol. Chem., 254, 12136-12144.
[Wolf 1980] Wolf, H.; Hofmann, F. Purification of myosin light chain kinase from bovine cardiac muscle (1980), Proc. Natl. Acad. Sci. USA, 77, 5852-5855.
[Bartelt 1987] Bartelt, D.C.; Moroney, S.; Wolff, D.J. Purification, characterization and substrate specificity of calmodulin-dependent myosin light-chain kinase from bovine brain (1987), Biochem. J., 247, 747-756.
[Yamazaki 1987] Yamazaki, K.; Itoh, K.; Sobue, K.; Mori, T.; Shibata, N. Purification of caldesmon and myosin light chain (MLC) kinase from arterial smooth muscle: comparisons with gizzard caldesmon and MLC kinase (1987), J. Biochem., 101, 1-9.
[Rogers 1989] Rogers, J.C.; Williams, D.L. Kaempferol inhibits myosin light chain kinase (1989), Biochem. Biophys. Res. Commun., 164, 419-425.
[Higashi 1983] Higashi, K.; Fukunaga, K.; Matsui, K.; Maeyama, M.; Miyamoto, E. Purification and characterization of myosin light-chain kinase from porcine myometrium and its phosphorylation and modulation by cyclic AMP-dependent protein kinase (1983), Biochim. Biophys. Acta, 747, 232-240.
[Bissonnette 1989] Bissonnette, M.; Kuhn, D.; de Lanerolle, P. Purification and characterization of myosin light-chain kinase from the rat pancreas (1989), Biochem. J., 258, 739-747.
[Jinsart 1992] Jinsart, W.; Ternai, B.; Polya, G.M. Inhibition of myosin light chain kinase, cAMP-dependent protein kinase, protein kinase C and of plant Ca(2+)-dependent protein kinase by anthraquinones (1992), Biol. Chem. Hoppe-Seyler, 373, 903-910.
[Adelstein 1981] Adelstein, R.S.; Klee, C.B. Purification and characterization of smooth muscle myosin light chain kinase (1981), J. Biol. Chem., 256, 7501-7509.
[Adelstein 1982] Adelstein, R.S.; Klee, C.B. Purification of smooth muscle myosin light-chain kinase (1982), Methods Enzymol., 85, 298-308.
[Conti 1991] Conti, M.A.; Adelstein, R.S. Purification and properties of myosin light chain kinases (1991), Methods Enzymol., 196, 34-47.
[Nunnally 1985] Nunnally, M.H.; Rybicki, S.B.; Stull, J.T. Characterization of chicken skeletal muscle myosin light chain kinase. Evidence for muscle-specific isozymes (1985), J. Biol. Chem., 260, 1020-1026.
[Bailin 1984] Bailin, G. Structure and function of a calmodulin-dependent smooth muscle myosin light chain kinase (1984), Experientia, 40, 1185-1188.
[Sellers 1984] Sellers, J.R.; Harvey, E.V. Purification of myosin light chain kinase from Limulus muscle (1984), Biochemistry, 23, 5821-5826.
[Nakanishi 1992] Nakanishi, S.; Kakita, S.; Takahashi, I.; Kawahara, K.; Tsukada, E.; Sano, T.; Yamada, K.; Yoshida, M.; Kase, H.; Matsuda, Y.; Hashimoto, Y.; Nonomura, Y. Wortmannin, a microbial product inhibitor of myosin light chain kinase (1992), J. Biol. Chem., 267, 2157-2163.
[Kigoshi 1990] Kigoshi, T.; Uchida, K.; Kaneko, M.; Iwasaki, R.; Nakano, S.; Azukizawa, S.; Morimoto, S. Direct inhibition of smooth muscle myosin light chain kinase by arachidonic acid in a purified system (1990), Biochem. Biophys. Res. Commun., 171, 369-374.
[Higashihara 1989] Higashihara, M. Inhibition of myosin light chain kinase by amiloride (1989), Biochem. Biophys. Res. Commun., 162, 1253-1259.
[Nakanishi 1989] Nakanishi, S.; Ando, K.; Kawamoto, I.; Matsuda, Y. MS-347a, a new inhibitor of myosin light chain kinase from Aspergillus sp. KY52178 (1989), J. Antibiot., 46, 1775-1781.
[Jinsart 1991b] Jinsart, W.; Ternai, B.; Polya, G.M. Inhibition and activation of wheat embryo calcium-dependent protein kinase and inhibition of avian myosin light chain kinase by long chain aliphatic amphiphiles (1991), Plant Sci., 78, 165-175.
[Stull 1986] Stull, J.T.; Nunnally, M.H.; Michnoff, C.H in Calmoduline-dependent protein kinases (1986), The Enzymes, 3rd. Ed. (Boyer, P. D. , Krebs, E. G. , eds. ), 17, 113-166.
[Okagaki 1999a] Okagaki, T.; Ye, L.H.; Samizo, K.; Tanaka, T.; Kohama, K. Inhibitory effect of the catalytic domain of myosin light chain kinase on actin-myosin interaction: insight into the mode of inhibition (1999), J. Biochem., 125, 1055-1060.
[Okagaki 1999b] Okagaki, T.; Hayakawa, K.; Samizo, K.; Kohama, K. Inhibition of the ATP-dependent interaction of actin and myosin by the catalytic domain of the myosin light chain kinase of smooth muscle: possible involvement in smooth muscle relaxation (1999), J. Biochem., 125, 619-626.
[Gao 1995] Gao, Z.H.; Zhi, G.; Herring, B.P.; Moomaw, C.; Deogny, L.; Slaughter, C.A.; Stull, J.T. Photoaffinity labeling of a peptide substrate to myosin light chain kinase (1995), J. Biol. Chem., 270, 10125-10135.
[Gao 2003] Gao, Y.; Kawano, K.; Yoshiyama, S.; Kawamichi, H.; Wang, X.; Nakamura, A.; Kohama, K. Myosin light chain kinase stimulates smooth muscle myosin ATPase activity by binding to the myosin heads without phosphorylating the myosin light chain (2003), Biochem. Biophys. Res. Commun., 305, 16-21.
[Grimm 2005] Grimm, M.; Haas, P.; Willipinski-Stapelfeldt, B.; Zimmermann, W.H.; Rau, T.; Pantel, K.; Weyand, M.; Eschenhagen, T. Key role of myosin light chain (MLC) kinase-mediated MLC2a phosphorylation in the alpha 1-adrenergic positive inotropic effect in human atrium (2005), Cardiovasc. Res., 65, 211-220.
[Geguchadze 2004] Geguchadze, R.; Zhi, G.; Lau, K.S.; Isotani, E.; Persechini, A.; Kamm, K.E.; Stull, J.T. Quantitative measurements of Ca(2+)/calmodulin binding and activation of myosin light chain kinase in cells (2004), FEBS Lett., 557, 121-124.
[Adachi 2003] Adachi, T.; Stafford, S.; Kayaba, H.; Chihara, J.; Alam, R. Myosin light chain kinase mediates eosinophil chemotaxis in a mitogen-activated protein kinase-dependent manner (2003), J. Allergy Clin. Immunol., 111, 113-116.
[Tokumitsu 2004] Tokumitsu, H.; Hatano, N.; Inuzuka, H.; Ishikawa, Y.; Uyeda, T.Q.; Smith, J.L.; Kobayashi, R. Regulatory mechanism of Dictyostelium myosin light chain kinase A (2004), J. Biol. Chem., 279, 42-50.
[Wadgaonkar 2003] Wadgaonkar, R.; Nurmukhambetova, S.; Zaiman, A.L.; Garcia, J.G. Mutation analysis of the non-muscle myosin light chain kinase (MLCK) deletion constructs on CV1 fibroblast contractile activity and proliferation (2003), J. Cell. Biochem., 88, 623-634.
[Wadgaonkar 2005a] Wadgaonkar, R.; Linz-McGillem, L.; Zaiman, A.L.; Garcia, J.G. Endothelial cell myosin light chain kinase (MLCK) regulates TNFalpha-induced NFkappaB activity (2005), J. Cell. Biochem., 94, 351-364.
[Wadgaonkar 2005b] Wadgaonkar, R.; Dudek, S.M.; Zaiman, A.L.; Linz-McGillem, L.; Verin, A.D.; Nurmukhambetova, S.; Romer, L.H.; Garcia, J.G. Intracellular interaction of myosin light chain kinase with macrophage migration inhibition factor (MIF) in endothelium (2005), J. Cell. Biochem., 95, 849-858.
[Tinsley 2004] Tinsley, J.H.; Yuan, S.Y.; Wilson, E. Isoform-specific knockout of endothelial myosin light chain kinase: closing the gap on inflammatory lung disease (2004), Trends Pharmacol. Sci., 25, 64-66.
[Zhu 2003] Zhu, H.Q.; Wang, Y.; Hu, R.L.; Ren, B.; Zhou, Q.; Jiang, Z.K.; Gui, S.Y. Distribution and expression of non-muscle myosin light chain kinase in rabbit livers (2003), World J. Gastroenterol., 9, 2715-2719.
[Niggli 2006] Niggli, V.; Schmid, M.; Nievergelt, A. Differential roles of Rho-kinase and myosin light chain kinase in regulating shape, adhesion, and migration of HT1080 fibrosarcoma cells (2006), Biochem. Biophys. Res. Commun., 343, 602-608.
[Yang 2006] Yang, C.X.; Chen, H.Q.; Chen, C.; Yu, W.P.; Zhang, W.C.; Peng, Y.J.; He, W.Q.; Wei, D.M.; Gao, X.; Zhu, M.S. Microfilament-binding properties of N-terminal extension of the isoform of smooth muscle long myosin light chain kinase (2006), Cell Res., 16, 367-376.
[Behling-Kelly 2007] Behling-Kelly, E.; McClenahan, D.; Kim, K.S.; Czuprynski, C.J. Viable "Haemophilus somnus" induces myosin light-chain kinase-dependent decrease in brain endothelial cell monolayer resistance (2007), Infect. Immun., 75, 4572-4581.
[Ryder 2007] Ryder, J.W.; Lau, K.S.; Kamm, K.E.; Stull, J.T. Enhanced skeletal muscle contraction with myosin light chain phosphorylation by a calmodulin-sensing kinase (2007), J. Biol. Chem., 282, 20447-20454.
[Connell 2006] Connell, L.E.; Helfman, D.M. Myosin light chain kinase plays a role in the regulation of epithelial cell survival (2006), J. Cell Sci., 119, 2269-2281.
[Seguchi 2007] Seguchi, O.; Takashima, S.; Yamazaki, S.; Asakura, M.; Asano, Y.; Shintani, Y.; Wakeno, M.; Minamino, T.; Kondo, H.; Furukawa, H.; Nakamaru, K.; Naito, A.; Takahashi, T.; Ohtsuka, T.; Kawakami, K.; Isomura, T.; Kitamura, S.; Tomoike, H.; Mochizuki, N.; Kitakaze, M. A cardiac myosin light chain kinase regulates sarcomere assembly in the vertebrate heart (2007), J. Clin. Invest., 117, 2812-2824.
[Shimizu 2006] Shimizu, S.; Yoshida, T.; Wakamori, M.; Ishii, M.; Okada, T.; Takahashi, M.; Seto, M.; Sakurada, K.; Kiuchi, Y.; Mori, Y. Ca2+-calmodulin-dependent myosin light chain kinase is essential for activation of TRPC5 channels expressed in HEK293 cells (2006), J. Physiol., 570, 219-235.
[Blair 2006] Blair, S.A.; Kane, S.V.; Clayburgh, D.R.; Turner, J.R. Epithelial myosin light chain kinase expression and activity are upregulated in inflammatory bowel disease (2006), Lab. Invest., 86, 191-201.
[Lucero 2006] Lucero, A.; Stack, C.; Bresnick, A.R.; Shuster, C.B. A global, myosin light chain kinase-dependent increase in myosin II contractility accompanies the metaphase-anaphase transition in sea urchin eggs (2006), Mol. Biol. Cell, 17, 4093-4104.
[Reynoso 2007] Reynoso, R.; Perrin, R.M.; Breslin, J.W.; Daines, D.A.; Watson, K.D.; Watterson, D.M.; Wu, M.H.; Yuan, S. A role for long chain myosin light chain kinase (MLCK-210) in microvascular hyperpermeability during severe burns (2007), Shock, 28, 589-595.
[Mizuno 2008] Mizuno, Y.; Isotani, E.; Huang, J.; Ding, H.; Stull, J.T.; Kamm, K.E. Myosin light chain kinase activation and calcium sensitization in smooth muscle in vivo (2008), Am. J. Physiol. Cell Physiol., 295, C358-C364.
[Injeti 2008] Injeti, E.R.; Sandoval, R.J.; Williams, J.M.; Smolensky, A.V.; Ford, L.E.; Pearce, W.J. Maximal stimulation-induced in situ myosin light chain kinase activity is upregulated in fetal compared to adult ovine carotid arteries (2008), Am. J. Physiol. Heart Circ. Physiol., 295, H2289-H2298.
[Nakamura 2008] Nakamura, A.; Xie, C.; Zhang, Y.; Gao, Y.; Wang, H.H.; Ye, L.H.; Kishi, H.; Okagaki, T.; Yoshiyama, S.; Hayakawa, K.; Ishikawa, R.; Kohama, K. Role of non-kinase activity of myosin light-chain kinase in regulating smooth muscle contraction, a review dedicated to Dr. Setsuro Ebashi (2008), Biochem. Biophys. Res. Commun., 369, 135-143.
[Zhou 2008] Zhou, X.; Liu, Y.; You, J.; Zhang, H.; Zhang, X.; Ye, L. Myosin light-chain kinase contributes to the proliferation and migration of breast cancer cells through cross-talk with activated ERK1/2 (2008), Cancer Lett., 270, 312-327.
[Chan 2008] Chan, J.Y.; Takeda, M.; Briggs, L.E.; Graham, M.L.; Lu, J.T.; Horikoshi, N.; Weinberg, E.O.; Aoki, H.; Sato, N.; Chien, K.R.; Kasahara, H. Identification of cardiac-specific myosin light chain kinase (2008), Circ. Res., 102, 571-580.
[Horman 2008] Horman, S.; Morel, N.; Vertommen, D.; Hussain, N.; Neumann, D.; Beauloye, C.; El Najjar, N.; Forcet, C.; Viollet, B.; Walsh, M.P.; Hue, L.; Rider, M.H. AMP-activated protein kinase phosphorylates and desensitizes smooth muscle myosin light chain kinase (2008), J. Biol. Chem., 283, 18505-18512.
[Borisov 2008] Borisov, A.B.; Raeker, M.O.; Russell, M.W. Developmental expression and differential cellular localization of obscurin and obscurin-associated kinase in cardiac muscle cells (2008), J. Cell. Biochem., 103, 1621-1635.
[Chilcoat 2008] Chilcoat, C.D.; Sharief, Y.; Jones, S.L. Tonic protein kinase A activity maintains inactive beta2 integrins in unstimulated neutrophils by reducing myosin light-chain phosphorylation: role of myosin light-chain kinase and Rho kinase (2008), J. Leukoc. Biol., 83, 964-971.
[Zhu 2008] Zhu, H.Q.; Cheng, X.W.; Xiao, L.L.; Jiang, Z.K.; Zhou, Q.; Gui, S.Y.; Wei, W.; Wang, Y. Melatonin prevents oxidized low-density lipoprotein-induced increase of myosin light chain kinase activation and expression in HUVEC through ERK/MAPK signal transduction (2008), J. Pineal Res., 45, 328-334.
[Fajmut 2008] Fajmut, A.; Brumen, M. MLC-kinase/phosphatase control of Ca2+ signal transduction in airway smooth muscles (2008), J. Theor. Biol., 252, 474-481.
[Feighery 2008] Feighery, L.M.; Cochrane, S.W.; Quinn, T.; Baird, A.W.; OToole, D.; Owens, S.E.; ODonoghue, D.; Mrsny, R.J.; Brayden, D.J. Myosin light chain kinase inhibition: correction of increased intestinal epithelial permeability in vitro (2008), Pharm. Res., 25, 1377-1386.
[Han 2008] Han, Y.J.; Hu, W.Y.; Piano, M.; de Lanerolle, P. Regulation of myosin light chain kinase expression by angiotensin II in hypertension (2008), Am. J. Hypertens., 21, 860-865.
[Leguillette 2009] Leguillette, R.; Laviolette, M.; Bergeron, C.; Zitouni, N.; Kogut, P.; Solway, J.; Kachmar, L.; Hamid, Q.; Lauzon, A.M. Myosin, transgelin, and myosin light chain kinase: expression and function in asthma (2009), Am. J. Respir. Crit. Care Med., 179, 194-204.
[Takashima 2009] Takashima, S. Phosphorylation of myosin regulatory light chain by myosin light chain kinase, and muscle contraction (2009), Circ. J., 73, 208-213.
[Xie 2009] Xie, C.; Zhang, Y.; Wang, H.H.; Matsumoto, A.; Nakamura, A.; Ishikawa, R.; Yoshiyama, S.; Hayakawa, K.; Kohama, K.; Gao, Y. Calcium regulation of non-kinase and kinase activities of recombinant myosin light-chain kinase and its mutants (2009), IUBMB Life, 61, 1092-1098.
[Ye 2008] Ye, D.; Ma, T.Y. Cellular and molecular mechanisms that mediate basal and tumour necrosis factor-alpha-induced regulation of myosin light chain kinase gene activity (2008), J. Cell. Mol. Med., 12, 1331-1346.
[Miyauchi 2009] Miyauchi, E.; Morita, H.; Tanabe, S. Lactobacillus rhamnosus alleviates intestinal barrier dysfunction in part by increasing expression of zonula occludens-1 and myosin light-chain kinase in vivo (2009), J. Dairy Sci., 92, 2400-2408.
[Luh 2009] Luh, C.; Kuhlmann, C.R.; Ackermann, B.; Timaru-Kast, R.; Luhmann, H.J.; Behl, C.; Werner, C.; Engelhard, K.; Thal, S.C. Inhibition of myosin light chain kinase reduces brain edema formation after traumatic brain injury (2009), J. Neurochem., 112, 1015-1025.
[Raina 2009] Raina, H.; Zacharia, J.; Li, M.; Wier, W.G. Activation by Ca2+/calmodulin of an exogenous myosin light chain kinase in mouse arteries (2009), J. Physiol., 587, 2599-2612.
[Leveille 2009] Leveille, N.; Fournier, A.; Labrie, C. Androgens down-regulate myosin light chain kinase in human prostate cancer cells (2009), J. Steroid Biochem. Mol. Biol., 114, 174-179.
[Costantini 2009] Costantini, T.W.; Loomis, W.H.; Putnam, J.G.; Kroll, L.; Eliceiri, B.P.; Baird, A.; Bansal, V.; Coimbra, R. Pentoxifylline modulates intestinal tight junction signaling after burn injury: effects on myosin light chain kinase (2009), J. Trauma, 66, 17-24.
[Obara 2010] Obara, K.; Mitate, A.; Nozawa, K.; Watanabe, M.; Ito, Y.; Nakayama, K. Interactive role of protein phosphatase 2A and protein kinase Calpha in the stretch-induced triphosphorylation of myosin light chain in canine cerebral artery (2010), J. Vasc. Res., 47, 115-127.
[Brown 2010] Brown, M.; Adyshev, D.; Bindokas, V.; Moitra, J.; Garcia, J.G.; Dudek, S.M. Quantitative distribution and colocalization of non-muscle myosin light chain kinase isoforms and cortactin in human lung endothelium (2010), Microvasc. Res., 80, 75-88.
[Shin 2009] Shin, D.H.; Chun, Y.S.; Lee, K.H.; Shin, H.W.; Park, J.W. Arrest defective-1 controls tumor cell behavior by acetylating myosin light chain kinase (2009), PLoS ONE, 4, e7451.
[Hong 2013] Hong, F.; Facemyer, K.C.; Carter, M.S.; Jackson, d.e.l..R.; Haldeman, B.D.; Ruana, N.; Sutherland, C.; Walsh, M.P.; Cremo, C.R.; Baker, J.E. Kinetics of myosin light chain kinase activation of smooth muscle myosin in an in vitro model system (2013), Biochemistry, 52, 8489-8500.
[Alcala 2016] Alcala, D.B.; Haldeman, B.D.; Brizendine, R.K.; Krenc, A.K.; Baker, J.E.; Rock, R.S.; Cremo, C.R. Myosin light chain kinase steady-state kinetics: comparison of smooth muscle myosin II and nonmuscle myosin IIB as substrates (2016), Cell Biochem. Funct., 34, 469-474.
[Chen 2014] Chen, C.; Tao, T.; Wen, C.; He, W.Q.; Qiao, Y.N.; Gao, Y.Q.; Chen, X.; Wang, P.; Chen, C.P.; Zhao, W.; Chen, H.Q.; Ye, A.P.; Peng, Y.J.; Zhu, M.S. Myosin light chain kinase (MLCK) regulates cell migration in a myosin regulatory light chain phosphorylation-independent mechanism (2014), J. Biol. Chem., 289, 28478-28488.
[Hong 2015] Hong, F.; Brizendine, R.K.; Carter, M.S.; Alcala, D.B.; Brown, A.E.; Chattin, A.M.; Haldeman, B.D.; Walsh, M.P.; Facemyer, K.C.; Baker, J.E.; Cremo, C.R. Diffusion of myosin light chain kinase on actin: A mechanism to enhance myosin phosphorylation rates in smooth muscle (2015), J. Gen. Physiol., 146, 267-280.
[Li 2016] Li, L.; Wu, X.; Yue, H.Y.; Zhu, Y.C.; Xu, J. Myosin light chain kinase facilitates endocytosis of synaptic vesicles at hippocampal boutons (2016), J. Neurochem., 138, 60-73.
[Taniguchi 2015] Taniguchi, M.; Okamoto, R.; Ito, M.; Goto, I.; Fujita, S.; Konishi, K.; Mizutani, H.; Dohi, K.; Hartshorne, D.J.; Itoh, T. New isoform of cardiac myosin light chain kinase and the role of cardiac myosin phosphorylation in alpha1-adrenoceptor mediated inotropic response (2015), PLoS ONE, 10, e0141130.
[Watari 2017] Watari, A.; Sakamoto, Y.; Hisaie, K.; Iwamoto, K.; Fueta, M.; Yagi, K.; Kondoh, M. Rebeccamycin attenuates TNF-alpha-induced intestinal epithelial barrier dysfunction by inhibiting myosin light chain kinase production (2017), Cell. Physiol. Biochem., 41, 1924-1934 .